A biosynthetic gene cluster
Organism: Fischerella sp. SAG 46.79 (NCBI taxon 1930929)
Biosynthetic class: other ('Alkaloid')
Locus: KY026489.1
Annotation: completeness unknown, quality questionable.

Genes, in cluster order
fisB1 (APZ79607.1; 290 aa, - strand): FisB1
fisB2 (APZ79608.1; 356 aa, - strand): FisB2
fisC (APZ79609.1; 228 aa, - strand): FisC
fisE1 (APZ79610.1; 400 aa, - strand): FisE1
fisE2 (APZ79611.1; 353 aa, - strand): FisE2. predicted role: biosynthetic, additional
fisM (APZ79612.1; 254 aa, + strand): FisM. predicted role: biosynthetic, additional; domain order oMT
fisG1 (APZ79613.1; 192 aa, + strand): FisG1
fisE3 (APZ79614.1; 406 aa, + strand): FisE3
fisH1 (APZ79615.1; 319 aa, + strand): FisH1. predicted role: biosynthetic, additional; domains DIT1_PvcA
fisH2 (APZ79616.1; 348 aa, + strand): FisH2. predicted role: biosynthetic, additional; domains DIT1_PvcA
fisH3 (APZ79617.1; 273 aa, + strand): FisH3. predicted role: biosynthetic, additional; domain order TauD
fisD (APZ79618.1; 308 aa, + strand): FisD. predicted role: biosynthetic; domains orf2_PTase
fisE4 (APZ79619.1; 648 aa, + strand): FisE4. predicted role: biosynthetic, additional; domains DXP_synthase_N, TPP_enzyme_C
fisE5 (APZ79620.1; 408 aa, + strand): FisE5
fisB3 (APZ79621.1; 358 aa, + strand): FisB3
fisB4 (APZ79622.1; 486 aa, + strand): FisB4. predicted role: biosynthetic, additional; domains p450
fisI1 (APZ79623.1; 301 aa, + strand): FisI1
fisI2 (APZ79624.1; 734 aa, + strand): FisI2. predicted role: biosynthetic, additional
fisI3 (APZ79625.1; 283 aa, + strand): FisI3
fisI4 (APZ79626.1; 274 aa, + strand): FisI4
fisI5 (APZ79627.1; 415 aa, + strand): FisI5. predicted role: biosynthetic, additional; domains PALP
fisI6 (APZ79628.1; 365 aa, + strand): FisI6
fisG2 (APZ79629.1; 214 aa, + strand): FisG2. predicted role: biosynthetic, additional

References: PMID 28288107

This cluster makes fischerindole (MIBiG BGC0001595).

Compounds
fischerindole: C21H23ClN2, 338.1550 Da; SMILES [C]=NC1C2c3c([nH]c4ccccc34)C(C)(C)C2CC(Cl)C1(C)C=C